EC 1.1.1.64: testosterone 17beta-dehydrogenase (NADP(+))

Other names: 17-ketoreductase
Class: Oxidoreductases (EC 1.-.-.-) > Acting on the CH-OH group of donors (EC 1.1.-.-) > With NAD(+) or NADP(+) as acceptor (EC 1.1.1.-)
Reaction catalysed:
- testosterone + NADP(+) = androst-4-ene-3,17-dione + NADPH + H(+)
Rhea reactions: testosterone + NADP(+) = androst-4-ene-3,17-dione + NADPH + H(+) (RHEA:14981)
Comments:
- Also oxidizes 3-hydroxyhexobarbital to 3-oxohexobarbital.
Pathways recorded on its proteins:
- Hormone biosynthesis; testosterone biosynthesis (4)
- Steroid metabolism (4)

Swiss-Prot proteins (8 in 6 organisms):
- Bos taurus (Bovine): AKR1C3 (P05980)
- Danio rerio (Zebrafish) (Brachydanio rerio): hsd17b3 (Q6QA32)
- Homo sapiens (Human): AKR1B15 (C9JRZ8), AKR1C3 (P42330), HSD17B3 (P37058)
- Mus musculus (Mouse): Hsd17b3 (P70385)
- Pongo abelii (Sumatran orangutan) (Pongo pygmaeus abelii): AKR1C3 (Q5R7C9)
- Rattus norvegicus (Rat): Hsd17b3 (O54939)
